Compound: Bacteriohopanetetrol-glucosamine
KEGG compound C21121
Also called: Tetrahydroxybacteriohopane-glucosamine

[Properties]
- Formula: C41H73NO8
- Exact mass: 707.5336
- Mol weight: 708.0202

[Reactions]
- Bacteriohopanetetrol-acetylglucosamine + H2O <=> Bacteriohopanetetrol-glucosamine + Acetate (R11116)
- Bacteriohopanetetrol-glucosamine <=> Bacteriohopanetetrol cyclitol ether (R11117)

[Classification]
- Lipids > PR  Prenol lipids > PR04 Hopanoids

[Cross-references]
- PubChem: 312642090
- ChEBI: 132143
- LIPIDMAPS: LMPR04000018
